Complex: High-throughput cluster 99
Organism: Saccharomyces cerevisiae S288C
Source: YHTP2008, clusters from affinity purification and mass spectrometry

Subunits:
1. ASR1
2. RPB2
3. RPO21
4. YER139C

Related known complex: RNA polymerase II compelx